MNXR200748: reaction in the MetaNetX namespace

Reaction: a 2,3-diacyl-sn-glycerol + CoA = an acyl-CoA + a 2-acylglycerol
Not balanced or not checked.
Compounds:
- a 2,3-diacyl-sn-glycerol (MNXM145587; chebi:75524), C5H6O5*2, charge 0, SMILES [*]C(=O)OC[C@@H](CO)OC([*])=O
- CoA (MNXM727276; chebi:57287), C21H32N7O16P3S, charge -4, SMILES CC(C)(COP(=O)([O-])OP(=O)([O-])OC[C@H]1O[C@@H](N2C=NC3=C2N=CN=C3N)[C@H](O)[C@@H]1OP(=O)([O-])[O-])[C@@H](O)C(=O)NCCC(=O)NCCS
- an acyl-CoA (MNXM729257; chebi:58342), C22H31N7O17P3S*, charge -4, SMILES [*]C(=O)SCCNC(=O)CCNC(=O)[C@H](O)C(C)(C)COP(=O)([O-])OP(=O)([O-])OC[C@H]1O[C@@H](N2C=NC3=C2N=CN=C3N)[C@H](O)[C@@H]1OP(=O)([O-])[O-]
- a 2-acylglycerol (MNXM734332; chebi:17389), C4H7O4*, charge 0, SMILES [*]C(=O)OC(CO)CO

The same reaction in each source database:
- Rhea 38467: a 2-acylglycerol + an acyl-CoA = a 2,3-diacyl-sn-glycerol + CoA
